# High-throughput cluster 326
Organism: Saccharomyces cerevisiae S288C
Source: YHTP2008, clusters from affinity purification and mass spectrometry

Subunits:
MNL1
PDI1